MNXR108211: 1-guanidino-1-deoxy-scyllo-inositol-4-phosphate 4-phosphohydrolase

Reaction: 1-guanidino-1-deoxy-scyllo-inositol 4-phosphate + H2O = 1-guanidino-1-deoxy-scyllo-inositol + phosphate
Mass and charge balanced.
Compounds:
- 1-guanidino-1-deoxy-scyllo-inositol 4-phosphate (MNXM2171; chebi:57656), C7H15N3O8P, charge -1, SMILES NC(=[NH2+])N[C@H]1[C@H](O)[C@@H](O)[C@H](OP(=O)([O-])[O-])[C@@H](O)[C@@H]1O
- H2O (WATER; mnx:WATER), H2O, charge 0, SMILES [H]O[H]
- 1-guanidino-1-deoxy-scyllo-inositol (MNXM3422; chebi:58016), C7H16N3O5, charge 1, SMILES NC(=[NH2+])N[C@H]1[C@H](O)[C@@H](O)[C@H](O)[C@@H](O)[C@@H]1O
- phosphate (MNXM9; chebi:43474), HO4P, charge -2, SMILES [H]OP(=O)([O-])[O-]
EC numbers: 3.1.3.40 (guanidinodeoxy-scyllo-inositol-4-phosphatase)

The same reaction in each source database:
- KEGG R03496 (1-guanidino-1-deoxy-scyllo-inositol-4-phosphate 4-phosphohydrolase): 1-Guanidino-1-deoxy-scyllo-inositol 4-phosphate + H2O <=> 1-Guanidino-1-deoxy-scyllo-inositol + Orthophosphate
- MetaCyc 3.1.3.40-RXN: H2O + 1-guanidino-1-deoxy-scyllo-inositol 4-phosphate => phosphate + 1-guanidino-1-deoxy-scyllo-inositol
- Rhea 15777: 1-guanidino-1-deoxy-scyllo-inositol 4-phosphate + H2O = 1-guanidino-1-deoxy-scyllo-inositol + phosphate
- ModelSEED rxn02499 (1-Guanidino-1-deoxy-scyllo-inositol-4-phosphate 4-phosphohydrolase; 1-guanidino-1-deoxy-scyllo-inositol-4-P phosphohydrolase; 1-guanidino-1-deoxy-scyllo-inositol-4-phosphate 4-phosphohydrolase; 1-guanidino-scyllo-inositol 4-phosphatase; R03496; guanidinodeoxy-scyllo-inositol-4-phosphatase): H2O + N-Amidino-scyllo-inosamine 4-phosphate = Phosphate + 1-Guanidino-1-deoxy-scyllo-inositol
